Relations of Homo sapiens UBA1 in Comparative Toxicogenomics Database, through Pathway Commons
Gene-to-gene relations here were derived automatically, often by joining two papers through a shared chemical. They need not mean that one gene acts on the other.

UBA1 has its expression controlled by FGF2 [PMID 37664457]; INS [PMID 28628672].
UBA1 has its state changed by ABCB1 [PMID 15112361, 21798748]; FLOT1 [PMID 22669515, 25895662]; FLOT2 [PMID 22669515, 25895662]; OGA; SLC22A1 [PMID 21798748, 24947867]; SLCO1A2 [PMID 21798748, 24947867]; SLCO1B1 [PMID 21798748, 24947867]; SLCO1B3 [PMID 21798748, 24947867]; SLCO2A1 [PMID 21798748, 24947867]; SLCO2B1 [PMID 21798748, 24947867]; SLCO5A1 [PMID 21798748, 24947867].
UBA1 is affected by (-)-epigallocatechin 3-gallate [PMID 31195006]; 2,2,2-tetramine [PMID 25714994]; 3-isobutyl-1-methyl-7H-xanthine [PMID 28628672]; 4-hydroxynon-2-enal [PMID 25714994]; Arsenic Trioxide [PMID 25419056]; Bisphenol B [PMID 34186270]; CGP 52608 [PMID 28238834]; Cuprizon [PMID 34122009]; Dimethyldithiocarbamate [PMID 25714994]; FR900359 [PMID 37730182]; Selenium [PMID 19244175]; Vitamin E [PMID 19244175]; Zinc deficiency [PMID 22171008]; aflatoxin B1 [PMID 27153756]; aristolochic acid A [PMID 33212167]; benomyl [PMID 25714994]; benzo[a]pyrene [PMID 27901495, 34332006]; bisphenol A [PMID 31601247, 34186270, 35999755, 37567409]; bisphenol F [PMID 28628672, 34186270]; cadmium atom [PMID 35301059]; cadmium dichloride [PMID 24527689]; caffeine [PMID 31195006, 35688186]; cobalt dichloride [PMID 19320972]; copper(II) chloride [PMID 25714994]; copper(II) oxide [PMID 25470785].
UBA1 is affected by coumarin [PMID 35688186]; dexamethasone [PMID 28628672]; diethyldithiocarbamic acid [PMID 25714994]; doxorubicin [PMID 29803840]; enzyme inhibitor [PMID 23301498]; indometacin [PMID 28628672]; ivermectin [PMID 32959892]; maneb [PMID 25714994]; manganese(II) chloride [PMID 25714994]; metam [PMID 25714994]; molinate [PMID 25714994]; ochratoxin A [PMID 26861962]; potassium dichromate [PMID 23718831]; pyrrolidine dithiocarbamate [PMID 25714994]; quercetin; ribonucleotide; silicon dioxide [PMID 25895662]; temozolomide [PMID 31758290]; thiram [PMID 25714994]; valproic acid [PMID 29154799]; zinc dichloride [PMID 25714994]; ziram [PMID 18818210, 25714994].
UBA1 is in a complex with RORA.